Organism: Exiguobacterium artemiae (strain DSM 17290 / CCUG 55495 / CIP 109462 / JCM 13490 / 255-15) (Exiguobacterium sibiricum)

Sub-pathway: UMP from uracil
Step 1 of 1: Uracil phosphoribosyltransferase, gene upp (Exig_2687), UniProt B1YEG7, EC 2.4.2.9
  UMP + diphosphate = 5-phospho-alpha-D-ribose 1-diphosphate + uracil [RHEA:13017]
  Cofactors: Mg(2+)
  Regulation: Allosterically activated by GTP.
  Function: Catalyzes the conversion of uracil and 5-phospho-alpha-D-ribose 1-diphosphate (PRPP) to UMP and diphosphate.
  Evidence for the pathway: by sequence model

Pathway: UMP biosynthesis via salvage pathway (pyrimidine metabolism) in Exiguobacterium artemiae (strain DSM 17290 / CCUG 55495 / CIP 109462 / JCM 13490 / 255-15) (Exiguobacterium sibiricum).
